Text mining of the figure suggests these Homo sapiens genes: CASP3, CASP8, CASP12, CASP2, YY1AP1, CASP1, CASP4, CASP7, CASP6, CASP9, CASP5, CASP10, TNFSF14, CASP14

Caption: The PS are taken up by the malignant cells and populate in various organelles like mitochondria and the endoplasmic reticulum. Light of suitable wavelength activates the PS which in turn causes release of cytochrome C from the mitochondria; leading to the activation of the caspase cascade. Pro-apoptotic factors like p53 are activated, thus inducing apoptosis. Formation of ROS may also lead to necrosis or autophagy. As shown earlier, the Hippo signaling pathway can be inhibited leading to inhibition in cell growth.
Paper: Photosensitizers in prostate cancer therapy. Taher Gheewala, et al. Oncotarget. 2017 May 2;8(18):30524-30538. PMC5444762, Figure 7
Pathway figure: Photosensitizers in prostate cancer therapy
